Category: Ventricular zone
Organism: Homo sapiens
Source: UniProt tissue, tissue

Members (4):
DCX, EXOC7, QARS1, TRMT10A